RPL32P20 (Homo sapiens): relations recorded in Comparative Toxicogenomics Database

RPL32P20 is affected by Zinc deficiency [PMID 18593933].